Aacs, acetoacetyl-CoA synthetase (Mus musculus)

Lipid-related gene in the LIPID MAPS Proteome Database (LMP001677). Gene ID 78894. UniProt Q9D2R0.

Synonyms: 2210408B16Rik; SUR5
Alternate names: acetoacetyl-CoA synthetase
Map Location: 5 5 F
EC Number: 6.2.1.16
Catalytic Activity: ATP + acetoacetate + CoA = AMP + diphosphate + acetoacetyl-CoA.
Function: Activates acetoacetate to acetoacetyl-CoA. May be involved in utilizing ketone body for the fatty acid-synthesis during adipose tissue development (By similarity). {ECO:0000250}.
Similarity: Belongs to the ATP-dependent AMP-binding enzyme family. {ECO:0000305}.
Subcellular Location: Cytoplasm, cytosol {ECO:0000250}.
KEGG pathways: Butanoate metabolism
GO function: acetoacetate-CoA ligase activity (IEA); ATP binding (IEA); butyrate-CoA ligase activity (IEA)
GO process: adipose tissue development (IEA); cellular response to cholesterol (IEA); cellular response to glucose stimulus (IEA); cellular response to testosterone stimulus (IEA); fatty acid metabolic process (IEA); liver development (IEA); positive regulation of insulin secretion (IEA); response to drug (IEA); response to ethanol (IEA); response to nutrient (IEA); response to oleic acid (IEA); response to purine-containing compound (IEA); response to starvation (IEA); white fat cell differentiation (IEA)
GO component: cytoplasm (IEA)
Domains: AMP-binding, conserved site; AMP-dependent synthetase/ligase; Acetoacetyl-CoA synthase